Reaction: H2O + 2-Aminobenzoyl-KLRFPKQ-N-(2,4-dinitrophenyl)ethylenediamine <-> 2-Aminobenzoyl-KLR + FPKQ-N-(2,4-dinitrophenyl)ethylenediamine (SABIO-RK)

Trypanosoma cruzi: cruzipain (EC 3.4.22.51).
  H2O + 2-Aminobenzoyl-KLRFPKQ-N-(2,4-dinitrophenyl)ethylenediamine => 2-Aminobenzoyl-KLR + FPKQ-N-(2,4-dinitrophenyl)ethylenediamine; rate law Michaelis-Menten; recombinant; pH 6.5, 30 °C; kcat 2.8 s^-1, kcat/Km(2-Aminobenzoyl-KLRFPKQ-N-(2,4-dinitrophenyl)ethylenediamine) 3.54e+05 M^-1 s^-1, Km(2-Aminobenzoyl-KLRFPKQ-N-(2,4-dinitrophenyl)ethylenediamine) 7.9e-06 M